# SB-203208
KEGG compound C22996
Also called: 4-(Aminocarbonyl)-7-[[(2-amino-3-methyl pentanoyl)-aminosulphonyl]acetamido]-2,4a,5,6,7,7a-hexahydro-6-(2- amino-3-phenylbutanoyl oxy)-2-methyl-1H-2-pyrindine-7-carboxylate

[Reactions]
(3R)-3-Methyl-L-phenylalanyl-[peptidyl carrier-protein] + (Sulfonamide-N)(L-isoleucyl)altemicidin <=> Peptidyl-carrier protein + SB-203208 (R13433, EC 2.3.2.38)
